rifampicin:NADH:oxygen oxidoreductase (2-hydroxy-2,27-secorifampicin-forming; ring-cleaving)
KEGG reaction R11151

Equation
Rifampicin + NADH + Oxygen + H+ <=> 2-Hydroxy-2,27-secorifampicin + NAD+ + H2O

Compounds
H2O (C00001, H2O)
NAD+ (C00003, C21H28N7O14P2)
NADH (C00004, C21H29N7O14P2)
Oxygen (C00007, O2)
H+ (C00080, H)
Rifampicin (C06688, C43H58N4O12)
2-Hydroxy-2,27-secorifampicin (C22649)

Substrate-product pairs
NAD+ / NADH (RC00001)
Rifampicin / 2-Hydroxy-2,27-secorifampicin (RC03585)

Enzymes
rifampicin monooxygenase (EC 1.14.13.211)

Orthologs
rifampicin monooxygenase (iri, rox, K21267)

Comment
NADPH (see R11152)

References
Liu LK et al. Structural Evidence for Rifampicin Monooxygenase Inactivating Rifampicin by Cleaving Its Ansa-Bridge. Biochemistry 57:2065-2068 (2018) PMID:29578336
